# 4-Phospho-D-threonate
KEGG compound C21585

[Properties]
- Formula: C4H9O8P
- Exact mass: 216.0035
- Mol weight: 216.08

[Reactions]
- 4-Phospho-D-threonate + NAD+ <=> Glycerone phosphate + NADH + CO2 + H+ (R11724, EC 1.1.1.408)
- ATP + D-Threonate <=> ADP + 4-Phospho-D-threonate (R11784, EC 2.7.1.219)

[Cross-references]
- PubChem: 340650277
